3-ketoacyl-CoA thiolase, mitochondrial (ACAA2, UniProt P42765)

Organism: Homo sapiens
EC: 2.3.1.16
Copies in the complex: 4

Function:
Abolishes BNIP3-mediated apoptosis and mitochondrial damage.

Reactions catalysed:
Acetyl-CoA + Butyryl-CoA => 3-Oxohexanoyl-CoA + Coenzyme A
Acetyl-CoA + Hexanoyl-CoA <=> 3-Oxooctanoyl-CoA + Coenzyme A
Octanoyl-CoA + Acetyl-CoA <=> 3-Oxodecanoyl-CoA + Coenzyme A
Decanoyl-CoA + Acetyl-CoA => 3-Oxododecanoyl-CoA + Coenzyme A
Lauroyl-CoA + Acetyl-CoA => 3-Oxotetradecanoyl-CoA + Coenzyme A
Tetradecanoyl-CoA  + Acetyl-CoA <=> 3-Oxohexadecanoyl-CoA + Coenzyme A
2-Methylacetoacetyl-CoA + Coenzyme A => Propionyl-CoA + Acetyl-CoA
Coenzyme A + Acetoacetyl-CoA => 2 Acetyl-CoA
3-Oxooctadecanoyl-CoA + Coenzyme A => Palmityl-CoA + Acetyl-CoA